(2R)-2-butanol (cpd34689) in ModelSEED biochemistry

formula C4H10O, charge 0, mass 74.122; SMILES CC[C@@H](C)O; InChIKey BTANRVKWQNVYAZ-SCSAIBSYSA-N

Synonyms: (2R)-butan-2-ol

MetaCyc CPD-19080

Formed in:
- NADH + O2 + H+ + butane => H2O + NAD + (2R)-2-butanol (rxn44372)
- O2 + ETR-Quinols + butane <=> H2O + ETR-Quinones + (2R)-2-butanol (rxn59487)